TRR1 (SGD:S000002761)
GO-CAM causal activity model. Organism: Saccharomyces cerevisiae S288C.

Annotated activities:
- TRR1 has ferrous iron binding [direct assay: PMID 18406344]
- TRR1 acts in cellular response to oxidative stress [genetic interaction: PMID 15051715]
- TRR1 acts in cell redox homeostasis [mutant phenotype: PMID 9571241]
- TRR1 has thioredoxin-disulfide reductase (NADPH) activity [direct assay: PMID 7961686]
Other statements:
- TRR1 (located in cytosol) [direct assay: PMID 18406344]
- TRR1 (located in mitochondrial intermembrane space) [direct assay: PMID 22984289]
- TRR1 (located in mitochondrion) [high throughput direct assay: PMID 24769239]